Atf2: innate immunity interactions
Curated in InnateDB. Organism: Mus musculus.

- Atf2 physically associates with Trac enhancer (physical association; Trac DNA). chromatin immunoprecipitation assay, thymocyte, PMID 19596981